Glycolate biosynthesis in Nitrosococcus oceani (strain ATCC 19707 / BCRC 17464 / JCM 30415 / NCIMB 11848 / C-107)

Class: Organic acid metabolism

Sub-pathway: glycolate from 2-phosphoglycolate
Step 1 of 1: Phosphoglycolate phosphatase, gene Noc_2493, UniProt Q3J8A0, EC 3.1.3.18
  2-phosphoglycolate + H2O = glycolate + phosphate [RHEA:14369]
  Cofactors: Mg(2+)
  Evidence for the pathway: by sequence model
